EC 2.3.1.102: N(6)-hydroxylysine O-acetyltransferase

Reaction catalysed:
- N(6)-hydroxy-L-lysine + acetyl-CoA = N(6)-acetyl-N(6)-hydroxy-L-lysine + CoA
Other names: N(6)-hydroxylysine acetylase
Comments:
- Involved in the synthesis of aerobactin from lysine in a strain of Escherichia coli.
Class: Transferases (EC 2.-.-.-) > Acyltransferases (EC 2.3.-.-) > Transferring groups other than amino-acyl groups (EC 2.3.1.-)
Rhea reactions: N(6)-hydroxy-L-lysine + acetyl-CoA = N(6)-acetyl-N(6)-hydroxy-L-lysine + CoA (RHEA:22388)
Pathways recorded on its proteins:
- Siderophore biosynthesis; aerobactin biosynthesis (1)

Swiss-Prot proteins (1 in 1 organisms):
- Escherichia coli: iucB (Q47317)
